PRKCA (protein kinase C alpha)
Oryctolagus cuniculus, PhosphoSitePlus kinase-substrate dataset

Notation: residue and position, then seven residues on each side, with modifiable residues in lower case

Substrates (5):
- CALD1 (caldesmon 1): S529 QSVDKVTsPTKV___ (in vivo, human kinase)
- CACNA1C (calcium voltage-gated channel subunit alpha1 C): S1928 ASLGRRAsFHLECLK in CAC1F_C (in vivo and in vitro, human kinase); S533 RIsKSKFsRYWRRWN (in vitro, human kinase); S1843 EAAWKLssKRCHSQE in CAC1F_C (in vitro, human kinase); S1842 QEAAWKLssKRCHSQ in CAC1F_C (in vitro, human kinase); S528 ARLAHRIsKSKFsRY (in vitro, human kinase); S1674 QGLVGKPsQRNALSL (in vitro, human kinase); S1517 DYLTRDWsILGPHHL in Ion_trans (in vitro, human kinase)
- ACO1 (aconitase 1): S711 REFNSYGsRRGNDAI in Aconitase_C (in vitro, cow kinase)
- TRPV5 (transient receptor potential cation channel subfamily V member 5): S654 YVEAFKCsDKEDGQE (in vivo, human kinase); S299 FLELVVSsKKREARQ (in vivo, human kinase)
- PPP1CA (protein phosphatase 1 catalytic subunit alpha): S325 PItPPRNsAKAKK__ (in vitro, human kinase)
